Pathway figure: Repair Mechanisms of the Neurovascular Unit after Ischemic Stroke with a Focus on VEGF
Paper: Repair Mechanisms of the Neurovascular Unit after Ischemic Stroke with a Focus on VEGF. Sunhong Moon, et al. Int J Mol Sci. 2021 Aug;22(16):8543. PMC8395233, F1
Automatic matches of the figure's words to Homo sapiens gene names (unchecked): SRC, RAC1, CDH5, IL1B, ICAM1, VCAM1
Automatic matches of the figure's words to Mus musculus gene names (unchecked): Hif1a, Src, Rac1, sno, Cdh5

Caption: Following an acute ischemic stroke, VEGF, whose expression is enhanced, binds with VEGFR2 and triggers various signaling pathways in endothelial cells. For instance, the VEGFR2–PKC pathway may activate the transcription factor of VEGF and HIF-1α. Next, the PI3K–Akt pathway phosphorylates eNOS and activates eNOS enzymatic functions leading to NO production. Oxidative stress mediates ROS production. ROS reacts with NO to synthesize peroxynitrite (ONOO−). ROS signaling inhibits PHD2 activity, leading to HIF-1a protein stabilization and activation of NF-κB protein, consequently upregulating expression of downstream genes related to NF-κB, such as IL-1β, TNF-α, IL-6, ICAM-1, and VCAM-1. ONOO− modifies VE-cadherin protein by nitrosylation of serine residues, resulting in the detachment of VE-cadherin from endothelial cells. Finally, the VEGFR2-mediated Src–Rac1–PAK pathway phosphorylates VE-cadherin, resulting in dissociation with the adherence junction between endothelial cells. Oxidative stress-mediated reduction in the expression of tight junction proteins also initiates BBB breakdown and monocyte infiltration. HIF-1α- and NF-κB-mediated gene expression facilitates BBB breakdown, inflammatory responses, and glial scarring. Abbreviations: VEGF, vascular endothelial growth factor; VEGFR, VEGF receptor; PI3K, phosphatidylinositol 3-kinase; PKC, protein kinase C; NO, nitric oxide; eNOS, endothelial nitric oxide synthase; HIF-1α, hypoxia-induced factor-1α; NF-κB, nuclear factor κ-light-chain-enhancer of activated B cells; PAK, p21-activated kinase; IL, interleukin; TNF-α, tumor necrosis factor α; VE-cadherin, vascular endothelial cadherin; ICAM, intercellular adhesion molecule; VCAM, vascular cell adhesion molecule; ZO, zonula occludens; ROS, reactive oxygen species; PHD, prolyl-4-hydroxylase domain; BBB, blood–brain barrier.
